MNXR104477: Succinylornithine transaminase

Reaction: N(2)-succinyl-L-ornithine + 2-oxoglutarate = N-succinyl-L-glutamate 5-semialdehyde + L-glutamate
Mass and charge balanced.
Compounds:
- N(2)-succinyl-L-ornithine (MNXM1152; chebi:58514), C9H15N2O5, charge -1, SMILES [NH3+]CCC[C@H](NC(=O)CCC(=O)[O-])C(=O)[O-]
- 2-oxoglutarate (MNXM1368744; chebi:16810), C5H4O5, charge -2, SMILES O=C([O-])CCC(=O)C(=O)[O-]
- N-succinyl-L-glutamate 5-semialdehyde (MNXM1763; chebi:58520), C9H11NO6, charge -2, SMILES O=CCC[C@H](NC(=O)CCC(=O)[O-])C(=O)[O-]
- L-glutamate (MNXM741173; chebi:29985), C5H8NO4, charge -1, SMILES [NH3+][C@@H](CCC(=O)[O-])C(=O)[O-]
EC numbers: 2.6.1.13 (ornithine aminotransferase); 2.6.1.81 (succinylornithine transaminase)

The same reaction in each source database:
- BiGG SOTA (Succinylornithine transaminase): L-Glutamate + N2-Succinyl-L-glutamate 5-semialdehyde = 2-Oxoglutarate + N2-Succinyl-L-ornithine
- KEGG R04217 (N2-succinyl-L-ornithine:2-oxoglutarate 5-aminotransferase): N2-Succinyl-L-ornithine + 2-Oxoglutarate <=> N-Succinyl-L-glutamate 5-semialdehyde + L-Glutamate
- MetaCyc SUCCORNTRANSAM-RXN: N2-succinyl-L-ornithine + 2-oxoglutarate <=> L-glutamate + N2-succinyl-L-glutamate 5-semialdehyde
- Rhea 16953: N(2)-succinyl-L-ornithine + 2-oxoglutarate = N-succinyl-L-glutamate 5-semialdehyde + L-glutamate
- ModelSEED rxn02944 (N2-succinyl-L-ornithine:2-oxoglutarate 5-aminotransferase; 2-N-succinyl-L-ornithine:2-oxoglutarate 5-aminotransferase; AstC; N2-succinylornithine 5-aminotransferase; Ornithine aminotransferase; Ornithine ketoacid aminotransferase; Ornithine--oxo-acid aminotransferase; R04217; SOAT; Succinylornithine transaminase; succinylornithine aminotransferase; succinylornithine transaminase): 2-Oxoglutarate + N2-Succinyl-L-ornithine = L-Glutamate + N-Succinyl-L-glutamate 5-semialdehyde
- ModelSEED rxn29001 (Ornithine ketoacid aminotransferase; 2-N-succinyl-L-ornithine:2-oxoglutarate 5-aminotransferase; AstC; N2-succinyl-L-ornithine:2-oxoglutarate 5-aminotransferase; N2-succinylornithine 5-aminotransferase; Ornithine aminotransferase; Ornithine--oxo-acid aminotransferase; SOAT; SUCCORN-AMINOTRANSFERASE-RXN.m; Succinylornithine transaminase; succinylornithine aminotransferase; succinylornithine transaminase): 2-Oxoglutarate + N2-Succinyl-L-ornithine = L-Glutamate + N-Succinyl-L-glutamate 5-semialdehyde
- ModelSEED rxn32497 (N2-succinyl-L-ornithine:2-oxoglutarate 5-aminotransferase; 2-N-succinyl-L-ornithine:2-oxoglutarate 5-aminotransferase; AstC; N2-succinylornithine 5-aminotransferase; Ornithine aminotransferase; Ornithine ketoacid aminotransferase; Ornithine--oxo-acid aminotransferase; SOAT; Succinylornithine transaminase; rxn801_g; succinylornithine aminotransferase; succinylornithine transaminase): 2-Oxoglutarate + N2-Succinyl-L-ornithine = L-Glutamate + N-Succinyl-L-glutamate 5-semialdehyde
- ModelSEED rxn33174 (N2-succinyl-L-ornithine:2-oxoglutarate 5-aminotransferase; 2-N-succinyl-L-ornithine:2-oxoglutarate 5-aminotransferase; AstC; N2-succinylornithine 5-aminotransferase; Ornithine aminotransferase; Ornithine ketoacid aminotransferase; Ornithine--oxo-acid aminotransferase; SOAT; Succinylornithine transaminase; rxn801_x; succinylornithine aminotransferase; succinylornithine transaminase): 2-Oxoglutarate + N2-Succinyl-L-ornithine = L-Glutamate + N-Succinyl-L-glutamate 5-semialdehyde
- VMH SOTA: 2-Oxoglutarate + N2-Succinyl-L-ornithine => L-glutamate + N2-Succinyl-L-glutamate 5-semialdehyde
